Pathway: biotin biosynthesis
Organism: Methanococcus maripaludis (strain DSM 14266 / JCM 13030 / NBRC 101832 / S2 / LL)

Class: Cofactor biosynthesis

Sub-pathway: biotin from 7,8-diaminononanoate
Step 2 of 2: Biotin synthase, gene bioB (MMP1238), UniProt Q6LXV8, EC 2.8.1.6
  (4R,5S)-dethiobiotin + (sulfur carrier)-SH + 2 reduced [2Fe-2S]-[ferredoxin] + 2 S-adenosyl-L-methionine = (sulfur carrier)-H + biotin + 2 5'-deoxyadenosine + 2 L-methionine + 2 oxidized [2Fe-2S]-[ferredoxin] [RHEA:22060]
  Cofactors: [4Fe-4S] cluster, [2Fe-2S] cluster
  Function: Catalyzes the conversion of dethiobiotin (DTB) to biotin by the insertion of a sulfur atom into dethiobiotin via a radical-based mechanism.
  Evidence for the pathway: by sequence model
